POLD2: pathway-derived functional interactions
Reactome functional interaction network. Organism: Homo sapiens.

- POLD2 acts on [catalysis, same complex, shared input] PCNA, POLA1, POLA2, PRIM1, PRIM2, RPA1, RPA2, RPA3.
- POLD2 acts on and is acted on by [activation, catalysis, same complex, shared input] RPS27A, UBA52, UBB, UBC.
- POLD2 acts on and is acted on by [catalysis, same complex, shared input] POLD1, POLD3, POLD4.
- POLD2 is acted on by [activation, catalysis] WRN.
- POLD2 is acted on by [activation] PCLAF.
- POLD2 is acted on by [catalysis, same complex, shared input] FEN1, LIG1.
- POLD2 is acted on by [catalysis] BLM, LIG3, XRCC1.
- POLD2 is acted on by [expression control] CREB1, JUN, NFIC, TFAP2A.
- POLD2 is functionally linked, without direction, to [same complex, shared input] ACD, APEX1, AQR, CCNH, CDK7, CHD1L, CUL4A, CUL4B, DDB1, DDB2, DNA2, DTL, ERCC1, ERCC2, ERCC3, ERCC4, ERCC5, ERCC6, ERCC8, GTF2H1, GTF2H2, GTF2H3, GTF2H4, GTF2H5, ISY1, MNAT1, PARP1, POLR2A, POLR2B, POLR2C, POLR2D, POLR2E, POLR2F, POLR2G, POLR2H, POLR2I, POLR2J, POLR2K, POLR2L, POT1, PPIE, PRPF19, RAD18, RBX1, RFC1, RFC2, RFC3, RFC4, RFC5, TCEA1, TERF1, TERF2, TERF2IP, TINF2, UBE2B, USP7, UVSSA, XAB2, XPA, ZNF830.
- POLD2 is functionally linked, without direction, to [shared input] POLB.